Lipid IV(A) biosynthesis in Polaromonas naphthalenivorans (strain CJ2)

Class: Glycolipid biosynthesis

Sub-pathway: lipid IV(A) from (3R)-3-hydroxytetradecanoyl-[acyl-carrier-protein] and UDP-N-acetyl-alpha-D-glucosamine
Step 2 of 6: UDP-3-O-acyl-N-acetylglucosamine deacetylase, gene lpxC (Pnap_3411), UniProt A1VST0, EC 3.5.1.108
  a UDP-3-O-[(3R)-3-hydroxyacyl]-N-acetyl-alpha-D-glucosamine + H2O = a UDP-3-O-[(3R)-3-hydroxyacyl]-alpha-D-glucosamine + acetate [RHEA:67816]
  Cofactors: Zn(2+)
  Evidence for the pathway: by sequence model
Step 6 of 6: Tetraacyldisaccharide 4'-kinase, gene lpxK (Pnap_1923), UniProt A1VNK5, EC 2.7.1.130
  a lipid A disaccharide + ATP = a lipid IVA + ADP + H(+) [RHEA:67840]
  Evidence for the pathway: by sequence model
